MNXR181230: alcohol dehydrogenase [NAD(P)+]

Reaction: H(+) + NADPH + Phellandral = NADP(+) + nerol
Mass and charge balanced.
Compounds:
- H(+) (MNXM1; mnx:PROTON), H, charge 1, SMILES [H+]
- NADPH (MNXM738702; chebi:57783), C21H26N7O17P3, charge -4, SMILES NC(=O)C1=CN([C@@H]2O[C@H](COP(=O)([O-])OP(=O)([O-])OC[C@H]3O[C@@H](N4C=NC5=C4N=CN=C5N)[C@H](OP(=O)([O-])[O-])[C@@H]3O)[C@@H](O)[C@H]2O)C=CC1
- Phellandral (MNXM74856; chebi:167401), C10H16O, charge 0, SMILES CC(C)C1CC=C(C=O)CC1
- NADP(+) (MNXM5; chebi:58349), C21H25N7O17P3, charge -3, SMILES NC(=O)C1=CC=C[N+]([C@@H]2O[C@H](COP(=O)([O-])OP(=O)([O-])OC[C@H]3O[C@@H](N4C=NC5=C4N=CN=C5N)[C@H](OP(=O)([O-])[O-])[C@@H]3O)[C@@H](O)[C@H]2O)=C1
- nerol (MNXM740317; chebi:29452), C10H18O, charge 0, SMILES CC(C)=CCC/C(C)=C\CO
EC numbers: 1.1.1.71 (alcohol dehydrogenase [NAD(P)(+)])

The same reaction in each source database:
- ModelSEED rxn35894 (alcohol dehydrogenase [NAD(P)+]; ALCOHOL-DEHYDROGENASE-NADP+-RXN.c.metaexp.CPD-12467_CPD-7978_NADP_NADPH; alcohol dehydrogenase [NAD(P)]; alcohol:NAD(P)+ oxidoreductase; aldehyde reductase (NADPH/NADH); retinal reductase): NADP + Nerol = NADPH + H+ + 4-isopropylcyclohexenecarbaldehyde
